RHEA:81723: 3-hydroxy-3-methylglutarate + glutaryl-CoA = (3S)-3-hydroxy-3-methylglutaryl-CoA + glutarate

Left side:
- 3-hydroxy-3-methylglutarate [3-hydroxy-3-methylglutarate(2−)]: CHEBI:17325; formula C6H8O5, charge -2; SMILES CC(O)(CC(=O)[O-])CC(=O)[O-]
- glutaryl-CoA [glutaryl-CoA(5−)]: CHEBI:57378; formula C26H37N7O19P3S, charge -5; SMILES CC(C)(COP(=O)([O-])OP(=O)([O-])OC[C@H]1O[C@@H](n2cnc3c(N)ncnc32)[C@H](O)[C@@H]1OP(=O)([O-])[O-])[C@@H](O)C(=O)NCCC(=O)NCCSC(=O)CCCC(=O)[O-]
Right side:
- (3S)-3-hydroxy-3-methylglutaryl-CoA [(3S)-3-hydroxy-3-methylglutaryl-CoA(5−)]: CHEBI:43074; formula C27H39N7O20P3S, charge -5; SMILES CC(C)(COP(=O)([O-])OP(=O)([O-])OC[C@H]1O[C@@H](n2cnc3c(N)ncnc32)[C@H](O)[C@@H]1OP(=O)([O-])[O-])[C@@H](O)C(=O)NCCC(=O)NCCSC(=O)C[C@@](C)(O)CC(=O)[O-]
- glutarate [glutarate(2−)]: CHEBI:30921; formula C5H6O4, charge -2; SMILES O=C([O-])CCCC(=O)[O-]
Reaction SMILES (left to right): CC(O)(CC(=O)[O-])CC(=O)[O-].CC(C)(COP(=O)([O-])OP(=O)([O-])OC[C@H]1O[C@@H](N2C=NC3=C2N=CN=C3N)[C@H](O)[C@@H]1OP(=O)([O-])[O-])[C@@H](O)C(=O)NCCC(=O)NCCSC(=O)CCCC(=O)[O-]>>CC(C)(COP(=O)([O-])OP(=O)([O-])OC[C@H]1O[C@@H](N2C=NC3=C2N=CN=C3N)[C@H](O)[C@@H]1OP(=O)([O-])[O-])[C@@H](O)C(=O)NCCC(=O)NCCSC(=O)C[C@@](C)(O)CC(=O)[O-].O=C([O-])CCCC(=O)[O-]
Status: approved, chemically balanced.

Enzymes curated in Swiss-Prot (3 proteins, 3 organisms):
- Homo sapiens (Human): SUGCT, Succinyl-CoA:glutarate CoA-transferase (Q9HAC7; physiological direction left-to-right and right-to-left; experimental; PMID:23893049, PMID:38915184)
- Mus musculus (Mouse): Sugct, Succinyl-CoA:glutarate CoA-transferase (Q7TNE1; physiological direction left-to-right and right-to-left; by similarity)
- Rattus norvegicus (Rat): Sugct, Succinyl-CoA:glutarate CoA-transferase (Q68FU4; physiological direction left-to-right and right-to-left; by similarity)

Literature: PMID:23893049, PMID:38915184
